Caption: Figure 2. Hedgehog and Wnt Signaling in Kidney, Limb, and Neural Tube. A cartoon to show the effects of the Wnt signaling pathway on renal cystic disease, of the Hedgehog (Hh) pathway in the developing limb, and of both pathways in the neural tube. In the kidney, the balance between canonical (β-catenin dependent) and non-canonical Wnt signaling must be maintained; dysregulation of either branch, whether up- or downregulation, leads to development of cysts. In the limb bud, a gradient of Hh signaling is required to pattern the digits; where upregulation of Hh occurs, the gradient is expanded and additional digits are specified whereas when Hh is downregulated, the gradient becomes restricted and a reduced number of digits is specified. In the neural tube, a Wnt (and, to perhaps a greater extent, BMP) gradient is involved in dorsal cell fate determination; the gradient is counteracted by a ventral Hh gradient. Up- or downregulation of either pathway perturbs this balance and affects axis specification in the developing neural tube. Wnt signaling also has important effects on neuronal migration in the developing brain, leading to numerous other CNS effects.
Paper: Meckel-Gruber syndrome and the role of primary cilia in kidney, skeleton, and central nervous system development. Amy R Barker, et al. Organogenesis. 2014 Jan 1;10(1):96-107. PMC4049900, F2
Pathway figure: Meckel-Gruber syndrome and the role of primary cilia in kidney, skeleton, and central nervous system development
